L-methionine biosynthesis via de novo pathway in Escherichia fergusonii (strain ATCC 35469 / DSM 13698 / CCUG 18766 / IAM 14443 / JCM 21226 / LMG 7866 / NBRC 102419 / NCTC 12128 / CDC 0568-73)

Class: Amino-acid biosynthesis

Sub-pathway: L-methionine from L-homocysteine (MetE route)
Step 1 of 1: 5-methyltetrahydropteroyltriglutamate--homocysteine methyltransferase, gene metE (EFER_3671), UniProt B7LU25, EC 2.1.1.14
  5-methyltetrahydropteroyltri-L-glutamate + L-homocysteine = tetrahydropteroyltri-L-glutamate + L-methionine [RHEA:21196]
  Cofactors: Zn(2+)
  Evidence for the pathway: by sequence model

Sub-pathway: O-succinyl-L-homoserine from L-homoserine
Step 1 of 1: Homoserine O-succinyltransferase, gene metAS (EFER_4066), UniProt B7LKA1, EC 2.3.1.46
  L-homoserine + succinyl-CoA = O-succinyl-L-homoserine + CoA [RHEA:22008]
  Location: Cytoplasm
  Evidence for the pathway: by sequence model
